Zofenoprilat arginine (USAN)
KEGG drug D03776

## Properties
  Formula: C15H19NO3S2. C6H14N4O2
  Exact mass: 499.1923
  Mol weight: 499.6472

## Efficacy
  Antihypertensive, Angiotensin-converting enzyme inhibitor

## Targets
  ACE (CD143)

## Pathways of the targets
  Renin-angiotensin system (hsa04614)

## Interactions
  Drug interaction

## Class
  Cardiovascular agent
  DG01925  Renin-angiotensin system inhibitor
  DG01501  Angiotensin-converting enzyme inhibitor
  DG03231  Antihypertensive
  DG01501  Angiotensin-converting enzyme inhibitor

## Classification
  Drug groups > Cardiovascular agent > DG01925  Renin-angiotensin system inhibitor > DG01501  Angiotensin-converting enzyme inhibitor
  Drug groups > Cardiovascular agent > DG03231  Antihypertensive > DG01501  Angiotensin-converting enzyme inhibitor
  Target-based classification of drugs > Enzymes > Hydrolases (EC3) > Peptidyl-dipeptidases > ACE (CD143)

## Cross-references
  CAS: 81872-09-5
  PubChem: 17397865
  ChEBI: 82603
  LigandBox: D03776
